Reaction: water (CHEBI:15377) + dipeptide zwitterion (CHEBI:90799) => 2 L-alpha-amino acid zwitterion (CHEBI:59869)

Catalytic residues:
- Cys122 (Cys122 in PDB 1nln chain A, CATH 3.40.395.10), main-N: electrostatic stabiliser
- His54 (His54 in PDB 1nln chain A, CATH 3.40.395.10): proton acceptor, proton donor
- Glu71 (Glu71 in PDB 1nln chain A, CATH 3.40.395.10): electrostatic stabiliser
- Gln115 (Gln115 in PDB 1nln chain A, CATH 3.40.395.10): electrostatic stabiliser
- Cys122 (Cys122 in PDB 1nln chain A, CATH 3.40.395.10): nucleofuge, nucleophile, proton acceptor, proton donor

Mechanism proposal 1 (rating 3 of 3): This enzyme has a virtually identical mechanism to the cysteine proteinase papain. The pKa of the thiol residue of Cys 122 is lowered by the action of His 54 as a general base catalyst which abstracts the cysteine proton. This allows the thiolate ion to acts as a nucleophile in attack of the carbonyl carbon. The tetrahedral transition state is stabilised by the oxyanion hole formed by Gln 115. Glu 71 activates His 54, which is able to act as a general acid catalyst in protonating the leaving group to facilitate cleavage of the scissile bond. His 54 then activates water by proton abstraction to cleave the acyl-enzyme intermediate.
Step 1. His54 deprotonate Cys122 activating it so that it can attack the carbon of the peptide bond in a nucleophilic addition.
Step 2. The oxyanion initiates an elimination resulting in the cleavage of the peptide bond. The N-terminal product then accepts a proton from His54 which prevents reformation of the peptide bond.
Step 3. His54 deprotonates water activating it so that it can attack the carbon of the thioester bond in a nucleophilic addition.
Step 4. The oxyanion initiates another elimination resulting in the cleavage of the thioester bond. The released Cys122 accepts a proton from His54 which returns the enzyme to its native state.
Chemical components: bimolecular nucleophilic addition, overall product formed, native state of enzyme regenerated, unimolecular elimination by the conjugate base, intermediate collapse, overall reactant used, intermediate formation, proton transfer
References: (PMID:8617222); (PMID:7931163); (PMID:12758141); (PMID:23043139)

The enzyme is adenain (EC 3.4.22.39), M-CSA entry 679. Reference protein: L3 (P03252) of Human adenovirus C serotype 2 (HAdV-2) (Human adenovirus 2); L3 (P03274) of Human adenovirus C serotype 2 (HAdV-2) (Human adenovirus 2).
Human adenovirus proteinase is a cysteine proteinase required for the synthesis of infectious virus. Cofactors discovered include viral DNA, or a short oligopeptide which the enzyme itself cleaves out. The enzyme cleaves specific Gly-Ala peptides in a number of viral precursor proteins, and also cleaves host cell cytoskeleton keratins. The structure and mechanism of this enzyme suggest convergent evolution to give a catalytic mechanism similar to papain.
